Pathway: urea degradation
Organism: Mycobacterium marinum (strain ATCC BAA-535 / M)

Class: Nitrogen metabolism

Sub-pathway: CO(2) and NH(3) from urea (urease route)
Step 1 of 1: Urease subunit beta, gene ureB (MMAR_2723), UniProt B2HSZ1, EC 3.5.1.5
  urea + 2 H2O + H(+) = hydrogencarbonate + 2 NH4(+) [RHEA:20557]
  Location: Cytoplasm
  Evidence for the pathway: by sequence model
Step 1 of 1: Urease subunit alpha, gene ureC (MMAR_2724), UniProt B2HSZ2, EC 3.5.1.5
  urea + 2 H2O + H(+) = hydrogencarbonate + 2 NH4(+) [RHEA:20557]
  Cofactors: Ni cation
  Location: Cytoplasm
  Evidence for the pathway: by sequence model
